Organism: Homo sapiens

Regulation collected from pathway and interaction resources:
Binding partners, no direction known: CASTOR1 [HINT, IntAct, KEGG; PMID 26972053, 33961781]

Intercellular roles and location: intracellular

Target: CASTOR2
Identifier: A6NHX0
Protein name: Cytosolic arginine sensor for mTORC1 subunit 2